# maltose O-acetyltransferase
EC 2.3.1.79
Class: Transferases > Acyltransferases > Transferring groups other than aminoacyl groups
Systematic name: acetyl-CoA:maltose O-acetyltransferase
Also called: maltose transacetylase; maltose O-acetyltransferase; MAT

## Reaction
- acetyl-CoA + maltose = CoA + 6-O-acetyl-alpha-D-glucopyranosyl-(1->4)-D-glucose

## Reactions in KEGG
- Acetyl-CoA + Maltose <=> CoA + Acetyl-maltose (R06251)
- Acetyl-CoA + Maltose <=> CoA + Acetyl-maltose (R01556)

## Substrates
- acetyl-CoA; maltose

## Products
- CoA; 6-O-acetyl-alpha-D-glucopyranosyl-(1->4)-D-glucose

## Comment
- Not identical with EC 2.3.1.18, galactoside O-acetyltransferase. The acetyl group is added exclusively to the C6 position of glucose and to the C6 position of the non-reducing glucose residue of maltose [3]. Other substrates of this enzyme are glucose, which is a better substrate than maltose [2], and mannose and frucose, which are poorer substrates than maltose [2]. Isopropyl-beta-thio-galactose, which is a good substrate for EC 2.3.1.118 is a poor substrate for this enzyme [3].

## Orthologs
- maltose O-acetyltransferase (maa, K00661): E. coli maa

## History
- EC 2.3.1.79 created 1984

## References
- Freundlieb S and Boos W. Maltose transacetylase of Escherichia coli: a preliminary report. Ann Microbiol (Paris) 133A:181-9 (1982) PMID:7041741
- Brand B and Boos W. Maltose transacetylase of Escherichia coli. Mapping and cloning of its structural, gene, mac, and characterization of the enzyme as a dimer of identical polypeptides with a molecular weight of 20,000. J Biol Chem 266:14113-8 (1991) PMID:1856235
- Lo Leggio L et al. The structure and specificity of Escherichia coli maltose acetyltransferase give new insight into the LacA family of acyltransferases. Biochemistry 42:5225-35 (2003) PMID:12731863
